Pathway: Purine metabolism
Organism: Escherichia coli (strain K12)

Class: Purine metabolism

Member: Adenylosuccinate lyase, gene purB (b1131), UniProt P0AB89, EC 4.3.2.2
  N(6)-(1,2-dicarboxyethyl)-AMP => fumarate + AMP [RHEA:16853] PMID:17531264
  (2S)-2-[5-amino-1-(5-phospho-beta-D-ribosyl)imidazole-4-carboxamido]succinate => 5-amino-1-(5-phospho-beta-D-ribosyl)imidazole-4-carboxamide + fumarate [RHEA:23920] PMID:17531264
  (2S)-2-amino-2'-deoxyadenylo-succinate => dZMP + fumarate [RHEA:67636] PMID:33926954
  Evidence for the pathway: experimental (PMID:33926954)
